Pathway: oxidative phosphorylation
Organism: Nomascus gabriellae (Southern yellow-cheeked crested gibbon) (Hylobates gabriellae)

Class: Energy metabolism

Member: Cytochrome c oxidase subunit 5A, mitochondrial, gene COX5A, UniProt B0VYX5
  Location: Mitochondrion inner membrane; Peripheral membrane protein; Matrix side
  Function: Component of the cytochrome c oxidase, the last enzyme in the mitochondrial electron transport chain which drives oxidative phosphorylation. The respiratory chain contains 3 multisubunit complexes succinate dehydrogenase (complex II, CII), ubiquinol-cytochrome c oxidoreductase (cytochrome b-c1 complex, complex III, CIII) and cytochrome c oxidase (complex IV, CIV), that cooperate to transfer electrons derived from NADH and succinate to molecular oxygen, creating an electrochemical gradient over the inner membrane that drives transmembrane transport and the ATP synthase. Cytochrome c oxidase is the component of the respiratory chain that catalyzes the reduction of oxygen to water. Electrons originating from reduced cytochrome c in the intermembrane space (IMS) are transferred via the dinuclear copper A center (CU(A)) of subunit 2 and heme A of subunit 1 to the active site in subunit 1, a binuclear center (BNC) formed by heme A3 and copper B (CU(B)). The BNC reduces molecular oxygen to 2 water molecules using 4 electrons from cytochrome c in the IMS and 4 protons from the mitochondrial matrix.
  Evidence for the pathway: by similarity
